Reaction class: S1a-S2a:*-Z:C1b-C1b
KEGG reaction class RC02498 (atom-type changes at the reaction centre, the different atoms and the matched atoms)

[Substrate-product pairs]
- Glutathione / Selenodiglutathione

[Reactions]
- Selenite + 4 Glutathione + 2 H+ <=> Selenodiglutathione + Glutathione disulfide + 3 H2O (R09367)
